Organism: Homo sapiens
Source: PhosphoSitePlus regulatory sites

Modified sites with a known effect (2):
- S19 phosphorylation: MIPKSSFsINSLVPE | function: intracellular localization | process: cell differentiation, altered | PMID 17435750
- T279 phosphorylation: KLRRRSTtSRAKLAF | function: intracellular localization | PMID 17435750

Protein: FOXG1 (forkhead box G1)
Protein type: DNA-binding; Nuclear receptor co-regulator; Transcription factor
UniProt: P55316
